An update on the use of benzoate, phenylacetate and phenylbutyrate ammonia scavengers for interrogating and modifying liver nitrogen metabolism and its implications in urea cycle disorders and liver disease
An update on the use of benzoate, phenylacetate and phenylbutyrate ammonia scavengers for interrogating and modifying liver nitrogen metabolism and its implications in urea cycle disorders and liver disease. Javier de las Heras, et al. Expert Opin Drug Metab Toxicol. ;13(4):439-448. PMC5568887, F1

A tight metabolic regulation of glutamine catabolism, gluconeogenesis, folate/methionine cycles and transsulfuration pathway, and the urea and tricarboxylic acid (TCA) cycle is crucial for glutamine and nitrogen homeostasis. The pathway involved in the conjugation of phenylbutyrate (PA), a product of phenylbutyrate (PB) metabolism, to glutamine originating phenylacetylglutamine (PAGN) as well as the conjugation of benzoate to L-glycine is shown.
